RECON1: Methionine Metabolism
Organism: Homo sapiens
5 reactions and 11 genes.

reaction | equation | compartment | EC | gene rule | PMID
Adenosylhomocysteinase | S-Adenosyl-L-homocysteine + H2O <-> Adenosine + L-Homocysteine | cytosol | 3.3.1.1 | AHCYL1 or AHCY or AHCYL1 | -
Cystathionine beta synthase | L-Homocysteine + L-Serine -> L-Cystathionine + H2O | cytosol | 4.2.1.22 | CBS | -
Methionine synthase | 5-Methyltetrahydrofolate + L-Homocysteine -> H+ + L-Methionine + 5,6,7,8-Tetrahydrofolate | cytosol | 2.1.1.13 | MTR | -
Methionine adenosyltransferase | ATP + H2O + L-Methionine -> S-Adenosyl-L-methionine + Phosphate + Diphosphate | cytosol | 2.5.1.6 | (MAT2B and MAT2A) or MAT1A or (MAT2A and MAT2B) | -
DNA (cytosine-5-)-methyltransferase, nucleus | S-Adenosyl-L-methionine + DNA -> S-Adenosyl-L-homocysteine + DNA 5-methylcytosine + H+ | nucleus | 2.1.1.37 | TRDMT1 or DNMT3A or DNMT3B or DNMT3A or TRDMT1 or DNMT3A or TRDMT1 or TRDMT1 or DNMT3B or TRDMT1 or DNMT3A or DNMT1 or TRDMT1 or DNMT3B or DNMT3B | -

Genes: AHCYL1, AHCY, CBS, TRDMT1, DNMT3A, DNMT3B, DNMT1, MAT2B, MAT2A, MAT1A, MTR